PIK3R5 (phosphoinositide-3-kinase, regulatory subunit 5)
Signalling relations curated in SPIKE. Organism: Homo sapiens.

Member of: PI3K subunits (family); PI3K gamma (complex)
Interacts with: PIK3CG (IP) [PMID 16189514]